A KEGG ortholog group

Pathways
  Neuroactive ligand-receptor interaction (map04080)
  Hormone signaling (map04081)
  Neuroactive ligand signaling (map04082)
  map04900 (map04900)

Functional classification
  KEGG Orthology (KO) > Brite Hierarchies > Protein families: signaling and cellular processes > G protein-coupled receptors
  G protein-coupled receptors > Rhodopsin family > Peptide > Opioid

The ortholog described above: kappa-type opioid receptor
KEGG ortholog K04214
Symbol: OPRK1

Genes in model organisms
  Homo sapiens (human): OPRK1
  Mus musculus (house mouse): Oprk1
  Rattus norvegicus (rat): Oprk1
  Danio rerio (zebrafish): oprk1

Cross-references
  GO: 0038048

References
  Simonin F et al. kappa-Opioid receptor in humans: cDNA and genomic cloning, chromosomal assignment, functional expression, pharmacology, and expression pattern in the central nervous system. Proc Natl Acad Sci U S A 92:7006-10 (1995) PMID:7624359
